Organism: Homo sapiens
Source: DisGeNet, disease

Members (4):
- CYP27B1, PTH, PTH1R, VDR

Category: Rickets